UDP-N-acetyl-alpha-D-glucosamine biosynthesis in Campylobacter fetus subsp. fetus (strain 82-40)

Class: Nucleotide-sugar biosynthesis

Sub-pathway: N-acetyl-alpha-D-glucosamine 1-phosphate from alpha-D-glucosamine 6-phosphate (route II)
Step 2 of 2: Bifunctional protein GlmU, gene glmU (CFF8240_0753), UniProt A0RNZ5, EC 2.7.7.23, 2.3.1.157
  alpha-D-glucosamine 1-phosphate + acetyl-CoA = N-acetyl-alpha-D-glucosamine 1-phosphate + CoA + H(+) [RHEA:13725]
  N-acetyl-alpha-D-glucosamine 1-phosphate + UTP + H(+) = UDP-N-acetyl-alpha-D-glucosamine + diphosphate [RHEA:13509]
  Cofactors: Mg(2+)
  Location: Cytoplasm
  Function: Catalyzes the last two sequential reactions in the de novo biosynthetic pathway for UDP-N-acetylglucosamine (UDP-GlcNAc). The C-terminal domain catalyzes the transfer of acetyl group from acetyl coenzyme A to glucosamine-1-phosphate (GlcN-1-P) to produce N-acetylglucosamine-1-phosphate (GlcNAc-1-P), which is converted into UDP-GlcNAc by the transfer of uridine 5-monophosphate (from uridine 5-triphosphate), a reaction catalyzed by the N-terminal domain.
  Evidence for the pathway: by sequence model

Sub-pathway: UDP-N-acetyl-alpha-D-glucosamine from N-acetyl-alpha-D-glucosamine 1-phosphate
Step 1 of 1: Bifunctional protein GlmU, gene glmU (CFF8240_0753), UniProt A0RNZ5, EC 2.7.7.23, 2.3.1.157
  alpha-D-glucosamine 1-phosphate + acetyl-CoA = N-acetyl-alpha-D-glucosamine 1-phosphate + CoA + H(+) [RHEA:13725]
  N-acetyl-alpha-D-glucosamine 1-phosphate + UTP + H(+) = UDP-N-acetyl-alpha-D-glucosamine + diphosphate [RHEA:13509]
  Cofactors: Mg(2+)
  Location: Cytoplasm
  Function: Catalyzes the last two sequential reactions in the de novo biosynthetic pathway for UDP-N-acetylglucosamine (UDP-GlcNAc). The C-terminal domain catalyzes the transfer of acetyl group from acetyl coenzyme A to glucosamine-1-phosphate (GlcN-1-P) to produce N-acetylglucosamine-1-phosphate (GlcNAc-1-P), which is converted into UDP-GlcNAc by the transfer of uridine 5-monophosphate (from uridine 5-triphosphate), a reaction catalyzed by the N-terminal domain.
  Evidence for the pathway: by sequence model
